FSH

Organism: Homo sapiens
Source: NetPath (Pathway Commons 12)

Steps (the source gives no order):

1. Binding
Participants: AKT2, FSHR
References, PMID: 15070827

2. Transport
Moves between compartments (not named in the source): MAPK3
References, PMID: 11498792

3. Binding
Participants: FSHR:FSHB:CGA, FSHR:FSHB:CGA
Location: plasma membrane
Where:
  FSHR:FSHB:CGA = complex of FSHR, FSHB, CGA
References, PMID: 15662415

4. Binding
Participants: FSHR, FSHB
References, PMID: 15662415, 18199880

5. Binding
Participants: APPL1, FSHR
References, PMID: 15070827

6. Binding
Participants: RARA, PRKAR1A
References, PMID: 20215566

7. Binding
Participants: CGA:FSHB, FSHR
Where:
  CGA:FSHB = complex of CGA, FSHB
References, PMID: 15662415, 17045735

8. Binding
Participants: FSHR, CGA
References, PMID: 12374801

9. Transport
Moves between compartments (not named in the source): RELA
References, PMID: 12072408

10. Transport
Moves between compartments (not named in the source): ARRB2
References, PMID: 16899567

11. Transport
Moves between compartments (not named in the source): ARRB1
References, PMID: 16899567

12. Transport
Moves between compartments (not named in the source): ADRBK1 (GRK2)
References, PMID: 16899567

13. Binding
Participants: TGM2, PLCD1
References, PMID: 16709602

14. Binding
Participants: ARR3, FSHR
References, PMID: 12850288

15. Transport
Moves between compartments (not named in the source): MAPK1
References, PMID: 11498792

16. Binding
Participants: ARRB2:ARRB1 [plasma membrane], FSHR
Where:
  ARRB2:ARRB1 = complex of ARRB2, ARRB1
References, PMID: 16899567

17. Binding
Participants: YWHAQ, FSHR
References, PMID: 15196694

18. Transport
Moves between compartments (not named in the source): FOXO1
References, PMID: 12960025

19. Phosphorylation
Reaction: MAPK3 => MAPK3 {phosphorylated} [cytoplasm]

20. Phosphorylation
Reaction: PTPRR => PTPRR {phosphorylated} [cytoplasm]

21. Phosphorylation
Reaction: CREB1 => CREB1 {O-phospho-L-serine at 133} [Nucleus]

22. Phosphorylation
Reaction: SRC => SRC {phosphorylated} [cytoplasm]

23. Phosphorylation
Reaction: MAPK14 => MAPK14 {O4'-phospho-L-tyrosine at 182, O-phospho-L-threonine at 180} [Nucleus]

24. Phosphorylation
Reaction: FSHR => FSHR {phosphorylated} [cytoplasm]
Catalysed by: ADRBK1 (GRK2)
References, PMID: 10379886

25. Phosphorylation
Reaction: FYN => FYN {phosphorylated} [cytoplasm]

26. Phosphorylation
Reaction: TSC2 => TSC2 {phosphorylated} [cytoplasm]

27. Phosphorylation
Reaction: HSPB1 => HSPB1 {phosphorylated}

28. Phosphorylation
Reaction: PRKAA2 => PRKAA2 {O-phospho-L-threonine at 172, O-phospho-L-threonine at 491} [cytoplasm]

29. Phosphorylation
Reaction: MAP2K2 => MAP2K2 {phosphorylated} [cytoplasm]

30. Phosphorylation
Reaction: AKT1 => AKT1 {O-phospho-L-serine at 473} [cytoplasm]

31. Ubiquitination
Reaction: FSHR => FSHR {ubiquitinated lysine} [cytoplasm]

32. Phosphorylation
Reaction: RAF1 => RAF1 {phosphorylated} [cytoplasm]

33. Phosphorylation
Reaction: MTOR => MTOR {O-phospho-L-serine at 2481} [cytoplasm]

34. Phosphorylation
Reaction: RPS6 => RPS6 {phosphorylated} [cytoplasm]

35. Phosphorylation
Reaction: FOXO3 => FOXO3 {O-phospho-L-serine at 253} [Nucleus]

36. Palmitoylation
Reaction: FSHR => FSHR {C at 672, C at 644, C at 646} [plasma membrane]

37. Phosphorylation
Reaction: MDM2 => MDM2 {O-phospho-L-serine at 166}

38. Phosphorylation
Reaction: FSHR => FSHR {phosphorylated} [cytoplasm]
Catalysed by: GRK6
References, PMID: 10379886

39. Phosphorylation
Reaction: EGFR => EGFR {phosphorylated}
Catalysed by: EGFR
References, PMID: 16525034

40. Phosphorylation
Reaction: SGK1 => SGK1 {phosphorylated} [cytoplasm]

41. Phosphorylation
Reaction: HIST3H3 (H3-4) => HIST3H3 (H3-4) {O-phospho-L-serine at 11} [Nucleus]
Catalysed by: PRKACA
References, PMID: 16020485, 11498542

42. Phosphorylation
Reaction: FSHR => FSHR {phosphorylated} [cytoplasm]
Catalysed by: GRK4
References, PMID: 10379886

43. Phosphorylation
Reaction: EIF4EBP1 => EIF4EBP1 {phosphorylated} [Nucleus]

44. Phosphorylation
Reaction: MAPK1 => MAPK1 {phosphorylated} [cytoplasm]

45. Phosphorylation
Reaction: RARA => RARA {O-phospho-L-serine at 369, O-phospho-L-serine at 219} [Nucleus]
Catalysed by: PRKACA
References, PMID: 20215566

46. Phosphorylation
Reaction: RPS6KA3 => RPS6KA3 {phosphorylated} [cytoplasm]

47. Phosphorylation
Reaction: ABL1 => ABL1 {phosphorylated} [cytoplasm]

48. Acetylation
Reaction: HIST3H3 (H3-4) => HIST3H3 (H3-4) {n-acetyl-lysine at 15, n-acetyl-lysine at 10}

49. Phosphorylation
Reaction: FOXO1 => FOXO1 {O-phospho-L-threonine at 24, O-phospho-L-serine at 256} [cytoplasm]

50. Phosphorylation
Reaction: MAP2K1 => MAP2K1 {phosphorylated} [cytoplasm]

51. Phosphorylation
Reaction: GJA1 => GJA1 {O-phospho-L-serine at 368, O-phospho-L-serine at 365, O-phospho-L-serine at 373, O-phospho-L-serine at 369} [plasma membrane]
Catalysed by: PRKACA
References, PMID: 16474210

Members (44): ABL1, AKT1, AKT2, APPL1, ARR3, ARRB1, ARRB2, CGA, CREB1, EGFR, EIF4EBP1, FOXO1, FOXO3, FSHB, FSHR, FYN, GJA1, GRK2, GRK4, GRK6, H3-4, HSPB1, MAP2K1, MAP2K2, MAPK1, MAPK14, MAPK3, MDM2, MTOR, PLCD1, PRKAA2, PRKACA, PRKAR1A, PTPRR, RAF1, RARA, RELA, RPS6, RPS6KA3, SGK1, SRC, TGM2, TSC2, YWHAQ